# CSTF2
Organism: Homo sapiens
Identifier: P33240
Protein name: Cleavage stimulation factor subunit 2

Regulation collected from pathway and interaction resources:
1. SYMPK (Symplekin) activates CSTF2 [HINT, HPRD, SPIKE; PMID 10669729, 33961781, 21896654, 16713569]
2. ATM (Serine-protein kinase ATM) acts on CSTF2 [SPIKE; PMID 17525332]
3. PCF11 (Pre-mRNA cleavage complex 2 protein Pcf11) activates CSTF2 [SPIKE, Wang; PMID 16713569]
4. Signalling regulators without a cited paper, each activates CSTF2: CLP1, CPSF7, NUDT21 [Wang]
5. E2F4 (Transcription factor E2F4) regulates transcription of CSTF2 [HTRIdb; PMID 17531812]
6. ESR1 (Estrogen receptor) regulates transcription of CSTF2 [HTRIdb; PMID 18414489]
7. Binding partners, no direction known: BAG6 [HPRD, SPIKE; PMID 16169070, 16713569]; BARD1 [HINT, IntAct; PMID 10477523, 20379136]; CEP126 [HPRD, SPIKE; PMID 16169070, 17145710]; CHD3 [HPRD, SPIKE; PMID 16169070, 16713569]; CSTF3 [HINT, HPRD, SPIKE, Wang; PMID 10669729, 35177536, 16713569]; DDX1 [BioGRID, HPRD, SPIKE; PMID 11598190, 16713569]; ECH1 [HPRD, SPIKE; PMID 16169070, 16713569]; EEF1G [HPRD, SPIKE; PMID 16169070, 16713569]; ELP1 [HPRD, InnateDB, SPIKE; PMID 16169070, 16713569]; ERG28 [HPRD, SPIKE; PMID 16169070, 16713569]; FEZ1 [HPRD, SPIKE; PMID 16169070, 16713569]; HGS [HuRI, IntAct; PMID 25416956, 32296183]; IMMT [HPRD, SPIKE; PMID 16169070, 16713569]; KAT5 [HPRD, SPIKE; PMID 16169070, 16713569]; SUB1 [HPRD, SPIKE; PMID 11389848, 17145710]; TFG [HuRI, IntAct; PMID 25416956, 32296183]; UBQLN1 [HPRD, HuRI, IntAct, SPIKE; PMID 16189514, 25416956, 32296183, 16713569]; UBQLN4 [HPRD, SPIKE; PMID 16713569]

Intercellular roles and location: intracellular